Pathway: D-glycero-D-manno-heptose 7-phosphate biosynthesis
Organism: Salmonella typhi

Class: Carbohydrate biosynthesis

Sub-pathway: D-glycero-alpha-D-manno-heptose 7-phosphate and D-glycero-beta-D-manno-heptose 7-phosphate from sedoheptulose 7-phosphate
Step 1 of 1: Phosphoheptose isomerase, gene gmhA (STY0355), UniProt P63222, EC 5.3.1.28
  2 D-sedoheptulose 7-phosphate = D-glycero-alpha-D-manno-heptose 7-phosphate + D-glycero-beta-D-manno-heptose 7-phosphate [RHEA:27489]
  Cofactors: Zn(2+)
  Location: Cytoplasm
  Function: Catalyzes the isomerization of sedoheptulose 7-phosphate in D-glycero-D-manno-heptose 7-phosphate.
  Evidence for the pathway: by sequence model
